lipoteichoic acid
organism not stated, Comparative Toxicogenomics Database, MeSH C009900

Interactions in context:
- lipoteichoic acid binds to and affects the activity of TLR4 protein (PMID 16373689)
